T27F6.6, Protein T27F6.6 (Caenorhabditis elegans)

Lipid-related gene in the LIPID MAPS Proteome Database (LMP007846). Gene ID 173118. UniProt O45870.

Synonyms: CELE_T27F6.6
Alternate names: Protein T27F6.6
EC Number: 3.1.4.12
Catalytic Activity: Sphingomyelin + H(2)O = N-acylsphingosine + phosphocholine.
Pathway: Lipid metabolism; sphingolipid metabolism.
Similarity: Belongs to the neutral sphingomyelinase family. {ECO:0000305}.
Subcellular Location: Membrane {ECO:0000305}; Multi-pass membrane protein {ECO:0000305}.
KEGG pathways: Metabolic pathways; Sphingolipid metabolism
Reactome pathways: Glycosphingolipid metabolism; Sphingolipid metabolism
GO function: metal ion binding (IEA); sphingomyelin phosphodiesterase activity (IEA)
GO process: sphingolipid metabolic process (IEA)
GO component: integral component of membrane (IEA)
Domains: Endonuclease/exonuclease/phosphatase